A compound

[Properties]
* Formula: C14H16N2O2
* Exact mass: 244.1212
* Mol weight: 244.29

Name of this compound: Etomidate
KEGG compound C07522
Also called: 1-(1-Phenylethyl)-imidazole-5-carboxylic acid, ethyl ester

[Comment]
* Same as: D00548

[Cross-references]
* CAS: 33125-97-2
* PubChem: 9725
* ChEBI: 4910
* PDB-CCD: V8D[PDBj]
* NIKKAJI: J17.549H
